Pathway figure: Network Diagram of the single C
Paper: Genome-wide modeling of complex phenotypes in Caenorhabditis elegans and Drosophila melanogaster. Supriyo De, et al. BMC Genomics. 2013;14:580-580. PMC3849582, F1
Text mining of the figure suggests these Homo sapiens genes: RPS3, SOD2, AQP9, EP300, SLC15A1, BECN1

Caption: Network Diagram of the single C. elegans gene set “life_span_variant” as produced by Ingenuity Pathway Analysis (IPA) shows members of the geneset (shaded) as well as regulatory or transcriptional partners not found (unshaded) in the original geneset. The network highlights the central role of insulin, ERK family members, and PI3 Kinase as important contributors to longevity in worms.
